Energy metabolism of cancer cells
The roles of glucose metabolic reprogramming in chemo- and radio-resistance. Jinguan Lin, et al. J Exp Clin Cancer Res. 2019;38:218. PMC6533757, F1

The energy metabolism of cancer cells. Under aerobic condition, Most of the glucose is first converted to pyruvate via glycolysis in the cytosol. Most pyruvate are mostly processed to lactate via glycolytic pyruvate even in the presence of oxygen, and only a small portion of pyruvates enters the mitochondria to produce CO2 by undergoing TCA cycle. In addition, small proportion of the glucose is diverted into the upstream of pyruvate production for biosynthesis (e.g., pentose phosphate pathway, and amino acid synthesis)

Text mining of the figure suggests these Homo sapiens genes: G6PD
